Ethanol Fermentation (SMP0002356, PW002448)

Organism: Saccharomyces cerevisiae
Category: Metabolite Pathway / Metabolic

Summary
Pyruvic acid can produce ethanol (the ending product of glycolysis pathway) through two-step reactions, and result in ethanol fermentation. Glycolysis is a metabolic pathway with sequence of ten reactions involving ten intermediate compounds that converts glucose to pyruvate. Glycolysis release free energy for forming high energy compound such as ATP and NADH. Glycolysis is consisted of two phases, which one of them is chemical priming phase and second phase is energy-yielding phase. As the starting compound of chemical priming phase, D-glucose can be obtained from galactose metabolism or imported by monosaccharide-sensing protein 1 from outside of cell. D-Glucose is catalyzed by probable hexokinase-like 2 protein to form glucose 6-phosphate which is powered by ATP. Glucose 6-phosphate transformed to fructose 6-phosphate by glucose-6-phosphate isomerase, which the later compound will be converted to fructose 1,6-bisphosphate, which is the last reaction of chemical priming phase by 6-phosphofructokinase with cofactor magnesium, and it is also powered by ATP. Before entering the second phase, aldolase catalyzing the hydrolysis of F1,6BP into dihydroxyacetone phosphate and glyceraldehyde 3-phosphate. Dihydroxyacetone phosphate and glyceraldehyde 3-phosphate can convert to each other bidirectionally by facilitation of triosephosphate isomerase. The second phase of glycolysis is yielding-energy phase that produce ATP and NADH. At the first step, D-glyceraldehyde 3-phosphate is catalyzed to glyceric acid 1,3-biphosphate by glyceraldehyde-3-phosphate dehydrogenase with NAD, which also generate NADH. ATP is generated through the reaction that convert glyceric acid 1,3-biphosphate to 3-phosphoglyceric acid. Phosphoglycerate mutase 2 catalyze 3-phosphoglyceric acid to 2-Phospho-D-glyceric acid, and alpha-enolase with cofactor magnesium catalyzes 2-Phospho-D-glyceric acid to phosphoenolpyruvic acid. Eventually, plastidial pyruvate kinase 4 converts phosphoenolpyruvic acid to pyruvate with cofactor magnesium and potassium and ADP. Pyruvate will undergo pyruvate metabolism, tyrosine metabolism and pantothenate and CoA biosynthesis.

Proteins
Triosephosphate isomerase (TPI1, P00942); ATP-dependent 6-phosphofructokinase subunit alpha (PFK1, P16861); Phosphoglycerate mutase 2 (GPM2, Q12008); Glyceraldehyde-3-phosphate dehydrogenase 1 (TDH1, P00360); Glucose-6-phosphate isomerase (PGI1, P12709); Broad-specificity phosphatase YOR283W (YOR283W, Q12040); Pyruvate kinase 1 (CDC19, P00549); pyruvate decarboxylase 2 (PDC5, P16467); alcohol dehydrogenase subunit I (ADH7, P25377); Pyruvate decarboxylase isozyme 1 (PDC1, P06169); Pyruvate decarboxylase isozyme 3 (PDC6, P26263); alcohol dehydrogenase subunit 2 (ADH6, Q04894); Uncharacterized isomerase YNR071C (YNR071C, P53757); Putative glucokinase-2 (EMI2, Q04409); General alpha-glucoside permease (MAL11, P53048)

Metabolites
2,3-Diphosphoglyceric acid; 2-Phospho-D-glyceric acid; 3-Phosphoglyceric acid; Acetaldehyde; Adenosine diphosphate; Adenosine triphosphate; Carbon dioxide; D-Glucose; D-Glyceraldehyde 3-phosphate; Dihydroxyacetone phosphate; Ethanol; Fructose 1,6-bisphosphate; Fructose 6-phosphate; Glucose 1-phosphate; Glucose 6-phosphate; Glyceric acid 1,3-biphosphate; Hydrogen Ion; NAD; NADH; Phosphate; Phosphoenolpyruvic acid; Phosphoric acid; Pyruvic acid; Water; α-D-Glucose; β-D-Glucose; β-D-Glucose 6-phosphate

Steps
1. Transport: Carbon dioxide [Cytosol] => Carbon dioxide [Extracellular Space]
2. Glucose 1-phosphate + Water => Phosphate + D-Glucose; EC 3.1.3.9; in Cytosol
3. Transport: D-Glucose [Cytosol] => D-Glucose; transporter: General alpha-glucoside permease (MAL11)
4. Adenosine triphosphate + D-Glucose => Glucose 6-phosphate + Adenosine diphosphate; enzyme: Putative glucokinase-2 (EMI2); EC 2.7.1.1; in Cytosol
5. Hydrogen Ion + Pyruvic acid => Carbon dioxide + Acetaldehyde; enzyme: pyruvate decarboxylase (PDC1, PDC5, PDC6)
6. NADH + Hydrogen Ion + Acetaldehyde <=> NAD + Ethanol; enzyme: alcohol dehydrogenase (ADH7, ADH6)
7. Transport: Ethanol [Cytosol] => Ethanol [Extracellular Space]
8. Adenosine triphosphate + α-D-Glucose => Glucose 6-phosphate + Adenosine diphosphate; enzyme: Putative glucokinase-2 (EMI2); EC 2.7.1.1; in Cytosol
9. α-D-Glucose <=> β-D-Glucose; enzyme: Uncharacterized isomerase YNR071C (YNR071C); EC 5.1.3.3; in Cytosol
10. Adenosine triphosphate + β-D-Glucose => Adenosine diphosphate + β-D-Glucose 6-phosphate; enzyme: Putative glucokinase-2 (EMI2); EC 2.7.1.1; in Cytosol
11. β-D-Glucose 6-phosphate <=> Fructose 6-phosphate; enzyme: Glucose-6-phosphate isomerase (PGI1); EC 5.3.1.9; in Cytosol
12. Adenosine triphosphate + Fructose 6-phosphate => Adenosine diphosphate + Fructose 1,6-bisphosphate; enzyme: ATP-dependent 6-phosphofructokinase subunit alpha (PFK1); EC 2.7.1.11; in Cytosol
13. Fructose 1,6-bisphosphate => Dihydroxyacetone phosphate + D-Glyceraldehyde 3-phosphate; enzyme: Fructose-bisphosphate aldolase A; EC 4.1.2.13; in Cytosol
14. Dihydroxyacetone phosphate <=> D-Glyceraldehyde 3-phosphate; enzyme: Triosephosphate isomerase (TPI1); EC 5.3.1.1; in Cytosol
15. NAD + Phosphoric acid + D-Glyceraldehyde 3-phosphate <=> NADH + Glyceric acid 1,3-biphosphate; enzyme: Glyceraldehyde-3-phosphate dehydrogenase (TDH1); in Cytosol
16. Glyceric acid 1,3-biphosphate <=> 2,3-Diphosphoglyceric acid; enzyme: Bisphosphoglycerate mutase (GPM2); in Cytosol
17. 2,3-Diphosphoglyceric acid + Water <=> Phosphate + 3-Phosphoglyceric acid; enzyme: Broad-specificity phosphatase YOR283W (YOR283W); in Cytosol
18. 3-Phosphoglyceric acid <=> 2-Phospho-D-glyceric acid; enzyme: Phosphoglycerate mutase 2 (GPM2); in Cytosol
19. 2-Phospho-D-glyceric acid <=> Phosphoenolpyruvic acid + Water; EC 4.2.1.11; in Cytosol
20. 2,3-Diphosphoglyceric acid + Water <=> Phosphate + 3-Phosphoglyceric acid; enzyme: Bisphosphoglycerate mutase (GPM2); in Cytosol
21. Fructose 6-phosphate <=> Glucose 6-phosphate; enzyme: Glucose-6-phosphate isomerase (PGI1); EC 5.3.1.9; in Cytosol
22. Adenosine triphosphate + Pyruvic acid <=> Adenosine diphosphate + Phosphoenolpyruvic acid; enzyme: Pyruvate kinase PKLR (CDC19); EC 2.7.1.40; in Cytosol

Linked pathways
Galactose Metabolism (SMP0000043) via D-Glucose; Starch and Sucrose Metabolism (SMP0000058) via Glucose 1-phosphate; Nucleotide Sugars Metabolism (SMP0000010) via Glucose 1-phosphate

References
PMID 3908224, PMID 3003701, PMID 7670463, PMID 7762304, PMID 6092912, PMID 7813418, PMID 2528496, PMID 9169872, PMID 24374639, PMID 385592, PMID 7645350, PMID 9169869